Betulinic Acid
Homo sapiens, Comparative Toxicogenomics Database, MeSH D000094062

Betulinic Acid results in decreased expression of protein:
- BCL2, CTNNB1, TYMS (PMID 30136359)
- BIRC5, HIF1A (PMID 26540049)
- CCNB1, CCND1 (PMID 33181113)
- BMI1 (PMID 33157086)

Betulinic Acid results in increased phosphorylation of protein:
- AKT1, EGFR, MAPK1, MAPK3 (PMID 16077934)
- GSK3B (PMID 33181113)

Betulinic Acid results in increased expression of protein:
- BAK1, TP53 (PMID 33181113)
- BMI1 (PMID 33157086)
- VDAC1 (PMID 30136359)

Betulinic Acid results in increased activity of protein:
- CASP3, CASP7 (PMID 22260869)
- CASP8, CASP9 (PMID 26772157)

Betulinic Acid analog results in increased activity of protein:
- CASP3, CASP9 (PMID 29454615)

Betulinic Acid results in increased cleavage of protein:
- CASP3 (PMID 28578903)
- PARP1 (PMID 30136359)

Betulinic Acid analog results in decreased expression of protein:
- CCND1, PCNA (PMID 28254521)

Betulinic Acid results in decreased expression of protein modified form:
- CEBPB (PMID 30482226)
- RB1 (PMID 30136359)

Betulinic Acid results in increased expression of protein modified form:
- MAP1LC3B (PMID 30136359)
- PARP1 (PMID 26540049)

Betulinic Acid results in decreased activity of protein:
- TOP1, TOP2A (PMID 10860928)

Betulinic Acid results in increased expression of:
- BIRC5 (PMID 16077934)

Betulinic Acid analog results in decreased activity of protein:
- CA9 (PMID 29454615)

Betulinic Acid analog results in increased cleavage of protein:
- CASP3 (PMID 23000516)

Betulinic Acid analog results in increased expression of protein:
- CDKN1A (PMID 28254521)

Betulinic Acid binds to protein:
- PLA2G2A (PMID 29391000)

Betulinic Acid results in decreased expression of mRNA:
- PTHLH (PMID 24463094)

Betulinic Acid results in decreased secretion of protein:
- PTHLH (PMID 24463094)

Betulinic Acid results in decreased susceptibility to protein:
- PTHLH (PMID 24463094)

Interactions in context:
- [Betulinic Acid co-treated with regorafenib] results in decreased expression of ACSL4 protein (PMID 39067772)
- Betulinic Acid inhibits the reaction [pirinixic acid results in increased expression of ACSL4 mRNA] (PMID 39067772)
- 4-((3-bromophenyl)amino)-6,7-dimethoxyquinazoline inhibits the reaction [Betulinic Acid results in increased phosphorylation of AKT1 protein] (PMID 16077934)
- [Betulinic Acid co-treated with Oxygen deficiency] results in increased expression of BAK1 protein (PMID 33181113)
- [2-(1H-indazol-4-yl)-6-(4-methanesulfonylpiperazin-1-ylmethyl)-4-morpholin-4-ylthieno(3,2-d)pyrimidine co-treated with Betulinic Acid analog] results in increased activity of BAX protein (PMID 23000516)
- CA 074 methyl ester inhibits the reaction [[2-(1H-indazol-4-yl)-6-(4-methanesulfonylpiperazin-1-ylmethyl)-4-morpholin-4-ylthieno(3,2-d)pyrimidine co-treated with Betulinic Acid analog] results in increased activity of BAX protein] (PMID 23000516)
- [Betulinic Acid co-treated with Oxygen deficiency] results in decreased expression of BCL2 protein (PMID 33181113)
- 4-((3-bromophenyl)amino)-6,7-dimethoxyquinazoline inhibits the reaction [Betulinic Acid results in increased expression of BIRC5] (PMID 16077934)
- Betulinic Acid promotes the reaction [Oxygen deficiency results in decreased expression of BIRC5 protein] (PMID 26540049)
- BIRC5 protein results in decreased susceptibility to Betulinic Acid (PMID 16077934)
- Erlotinib Hydrochloride inhibits the reaction [Betulinic Acid results in decreased expression of BIRC5 protein] (PMID 30136359)
- Betulinic Acid inhibits the reaction [Oxygen deficiency results in increased expression of CA9 protein] (PMID 26540049)
- 2-(1H-indazol-4-yl)-6-(4-methanesulfonylpiperazin-1-ylmethyl)-4-morpholin-4-ylthieno(3,2-d)pyrimidine promotes the reaction [Betulinic Acid analog results in increased cleavage of CASP3 protein] (PMID 23000516)
- Betulinic Acid inhibits the reaction [Bortezomib results in increased cleavage of CASP3 protein] (PMID 30482226)
- Betulinic Acid inhibits the reaction [[Chloroquine co-treated with Bortezomib] results in increased cleavage of CASP3 protein] (PMID 30482226)
- CA 074 methyl ester inhibits the reaction [2-(1H-indazol-4-yl)-6-(4-methanesulfonylpiperazin-1-ylmethyl)-4-morpholin-4-ylthieno(3,2-d)pyrimidine promotes the reaction [Betulinic Acid analog results in increased cleavage of CASP3 protein]] (PMID 23000516)
- VDAC1 protein inhibits the reaction [Betulinic Acid results in increased expression of CASP3 protein modified form] (PMID 30136359)
- VDAC1 protein inhibits the reaction [Betulinic Acid results in increased expression of CASP7 protein modified form] (PMID 30136359)
- [Betulinic Acid co-treated with Oxygen deficiency] results in decreased expression of CCND1 protein (PMID 33181113)
- Betulinic Acid promotes the reaction [Erlotinib Hydrochloride results in decreased expression of CDK6 protein] (PMID 30136359)
- Betulinic Acid promotes the reaction [Gefitinib results in decreased expression of CDK6 protein] (PMID 30136359)
- Betulinic Acid inhibits the reaction [Bortezomib results in increased expression of CEBPB protein alternative form] (PMID 30482226)
- Betulinic Acid inhibits the reaction [[Chloroquine co-treated with Bortezomib] results in increased expression of CEBPB protein alternative form] (PMID 30482226)
- [Betulinic Acid co-treated with Erlotinib Hydrochloride] results in decreased expression of CTNNB1 protein (PMID 30136359)
- [Betulinic Acid co-treated with Oxygen deficiency] results in decreased expression of CTNNB1 protein (PMID 33181113)
- Betulinic Acid inhibits the reaction [Bortezomib results in increased expression of DDIT3 protein] (PMID 30482226)
- Betulinic Acid inhibits the reaction [[Chloroquine co-treated with Bortezomib] results in increased expression of DDIT3 protein] (PMID 30482226)
- 4-((3-bromophenyl)amino)-6,7-dimethoxyquinazoline inhibits the reaction [Betulinic Acid results in increased phosphorylation of EGFR protein] (PMID 16077934)
- Betulinic Acid promotes the reaction [Gefitinib results in decreased expression of EGFR protein modified form] (PMID 30136359)
- [Betulinic Acid co-treated with Oxygen deficiency] results in increased phosphorylation of GSK3B protein (PMID 33181113)
- [Betulinic Acid co-treated with Oxygen deficiency] affects the expression of HIF1A protein (PMID 33181113)
- [VDAC1 protein results in decreased susceptibility to Betulinic Acid] which results in increased expression of HK2 protein (PMID 30136359)
- Erlotinib Hydrochloride promotes the reaction [Betulinic Acid results in increased expression of MAP1LC3B protein modified form] (PMID 30136359)
- 4-((3-bromophenyl)amino)-6,7-dimethoxyquinazoline inhibits the reaction [Betulinic Acid results in increased phosphorylation of MAPK1 protein] (PMID 16077934)
- [Betulinic Acid co-treated with Oxygen deficiency] results in increased phosphorylation of MAPK1 protein (PMID 33181113)
- [Betulinic Acid co-treated with pirinixic acid] results in decreased phosphorylation of MAPK1 protein (PMID 39067772)
- [Betulinic Acid co-treated with regorafenib] results in decreased phosphorylation of MAPK1 protein (PMID 39067772)
- 4-((3-bromophenyl)amino)-6,7-dimethoxyquinazoline inhibits the reaction [Betulinic Acid results in increased phosphorylation of MAPK3 protein] (PMID 16077934)
- [Betulinic Acid co-treated with Oxygen deficiency] results in increased phosphorylation of MAPK3 protein (PMID 33181113)
- [Betulinic Acid co-treated with pirinixic acid] results in decreased phosphorylation of MAPK3 protein (PMID 39067772)
- [Betulinic Acid co-treated with regorafenib] results in decreased phosphorylation of MAPK3 protein (PMID 39067772)
- MIR24-2 mRNA affects the susceptibility to Betulinic Acid (PMID 25841339)
- MIR24-2 mRNA affects the susceptibility to [Betulinic Acid co-treated with Gemcitabine] (PMID 25841339)
- Betulinic Acid affects the reaction [TGFB1 protein affects the expression of and affects the secretion of MMP2 protein] (PMID 28578903)
- [Betulinic Acid co-treated with Oxygen deficiency] results in decreased expression of MYC protein (PMID 33181113)
- [Betulinic Acid co-treated with pirinixic acid] results in decreased expression of MYC protein (PMID 39067772)
- [Betulinic Acid co-treated with regorafenib] results in decreased expression of MYC protein (PMID 39067772)
- Betulinic Acid inhibits the reaction [Bortezomib results in increased expression of NOS1 protein] (PMID 30482226)
- [Betulinic Acid co-treated with Oxygen] results in increased cleavage of PARP1 protein (PMID 33181113)
- Betulinic Acid promotes the reaction [Gefitinib results in increased cleavage of PARP1 protein] (PMID 30136359)
- [Betulinic Acid co-treated with regorafenib] results in increased expression of PPARA protein (PMID 39067772)
- Betulinic Acid inhibits the reaction [PTHLH protein results in increased expression of TNFSF11 protein] (PMID 24463094)
- Betulinic Acid promotes the reaction [Erlotinib Hydrochloride results in decreased expression of RB1 protein modified form] (PMID 30136359)
- Betulinic Acid promotes the reaction [Gefitinib results in decreased expression of RB1 protein modified form] (PMID 30136359)
- Erlotinib Hydrochloride promotes the reaction [Betulinic Acid results in decreased expression of RB1 protein modified form] (PMID 30136359)
- Gefitinib promotes the reaction [Betulinic Acid results in decreased expression of RB1 protein modified form] (PMID 30136359)
- [Betulinic Acid co-treated with pirinixic acid] results in decreased expression of RXRA protein (PMID 39067772)
- [Betulinic Acid co-treated with regorafenib] results in decreased expression of RXRA protein (PMID 39067772)
- Betulinic Acid inhibits the reaction [SLC10A1 protein results in increased uptake of Dehydroepiandrosterone Sulfate] (PMID 34079822)
- Betulinic Acid inhibits the reaction [SLC10A1 protein results in increased uptake of Taurocholic Acid] (PMID 34079822)
- Betulinic Acid inhibits the reaction [SLC10A1 protein results in increased uptake of Taurolithocholic Acid] (PMID 34079822)
- Betulinic Acid affects the reaction [SLC10A2 protein results in increased uptake of Taurolithocholic Acid] (PMID 34079822)
- Betulinic Acid affects the reaction [SLC10A6 protein results in increased uptake of Taurolithocholic Acid] (PMID 34079822)
- Betulinic Acid inhibits the reaction [SLC10A6 protein results in increased uptake of Dehydroepiandrosterone Sulfate] (PMID 34079822)
- [Betulinic Acid co-treated with Erlotinib Hydrochloride] results in decreased expression of STAT3 protein modified form (PMID 30136359)
- [Betulinic Acid co-treated with Oxygen deficiency] results in increased expression of TP53 protein (PMID 33181113)
- Betulinic Acid inhibits the reaction [Bortezomib results in increased expression of TRIB3 protein] (PMID 30482226)
- Betulinic Acid inhibits the reaction [[Chloroquine co-treated with Bortezomib] results in increased expression of TRIB3 protein] (PMID 30482226)
- Betulinic Acid promotes the reaction [Erlotinib Hydrochloride results in decreased expression of TYMS protein] (PMID 30136359)
- Betulinic Acid promotes the reaction [Gefitinib results in decreased expression of TYMS protein] (PMID 30136359)
- Erlotinib Hydrochloride promotes the reaction [Betulinic Acid results in decreased expression of TYMS protein] (PMID 30136359)
- Gefitinib promotes the reaction [Betulinic Acid results in decreased expression of TYMS protein] (PMID 30136359)
- VDAC1 protein results in decreased susceptibility to Betulinic Acid (PMID 30136359)

Effects on cell and tissue processes:
- Betulinic Acid results in increased apoptotic nuclear changes, in Mammary Glands, Human, Cell Line, Tumor (PMID 26540049)
- Betulinic Acid analog results in increased apoptotic process, in HeLa Cells (PMID 28254521)
- Betulinic Acid analog results in increased apoptotic process, in MCF-7 Cells (PMID 29454615)
- [Betulinic Acid co-treated with Oxygen deficiency] results in increased apoptotic process, in Lung, Cell Line, Tumor (PMID 33181113)
- Betulinic Acid promotes the reaction [regorafenib results in increased apoptotic process], in Hepatocytes, Cell Line, Tumor (PMID 39067772)
- Betulinic Acid promotes the reaction [regorafenib results in increased apoptotic process], in Hep G2 Cells (PMID 39067772)
- Betulinic Acid results in increased apoptotic process, in Lung, Cell Line, Tumor (PMID 28578903)
- Betulinic Acid results in increased apoptotic process, in MCF-7 Cells (PMID 29454615)
- Betulinic Acid results in increased apoptotic process, in A549 Cells (PMID 33181113)
- [Oxygen deficiency co-treated with Betulinic Acid] results in increased apoptotic process, in A549 Cells (PMID 33181113)
- Betulinic Acid results in decreased cell-abiotic substrate adhesion, in Lung, Cell Line, Tumor (PMID 28578903)
- Betulinic Acid analog results in increased cell death, in Thyroid Gland, Cell Line, Tumor (PMID 29454615)
- Betulinic Acid analog results in increased cell death, in Skin, Cell Line, Tumor (PMID 29454615)
- Betulinic Acid analog results in increased cell death, in Ovary, Cell Line, Tumor (PMID 29454615)
- Betulinic Acid analog results in increased cell death, in A549 Cells (PMID 29454615)
- Betulinic Acid results in increased cell death, in Skin, Cell Line, Tumor (PMID 26772157, 29454615)
- Betulinic Acid results in increased cell death, in Lung, Fibroblasts, Cell Line (PMID 28578903)
- Betulinic Acid results in increased cell death, in Thyroid Gland, Cell Line, Tumor (PMID 29454615)
- Betulinic Acid results in increased cell death, in Ovary, Cell Line, Tumor (PMID 29454615)
- Betulinic Acid results in increased cell death, in A549 Cells (PMID 29454615)
- Betulinic Acid results in decreased cell migration, in Lung, Cell Line, Tumor (PMID 28578903)
- Betulinic Acid analog results in decreased cell population proliferation, in HeLa Cells (PMID 28254521)
- [Betulinic Acid co-treated with Gemcitabine] results in decreased cell population proliferation, in Pancreas, Cell Line, Tumor (PMID 25841339)
- Betulinic Acid results in decreased cell population proliferation, in Pancreas, Cell Line, Tumor (PMID 25841339)
- Betulinic Acid promotes the reaction [Oxygen deficiency results in decreased cellular metabolic process], in Lung, Cell Line, Tumor (PMID 33181113)
- Betulinic Acid results in decreased cellular metabolic process, in Lung, Cell Line, Tumor (PMID 33181113)
- Betulinic Acid results in decreased cellular metabolic process, in A549 Cells (PMID 33181113)
- Betulinic Acid results in increased cellular response to DNA damage stimulus, in Lung, Cell Line, Tumor (PMID 28578903)
- [Betulinic Acid co-treated with Oxygen deficiency] results in increased cysteine-type endopeptidase activity, in A549 Cells (PMID 33181113)
- Betulinic Acid results in increased cysteine-type endopeptidase activity, in A549 Cells (PMID 33181113)
- [Betulinic Acid results in increased negative regulation of mitotic cell cycle] which results in increased mitotic G1 phase, in A549 Cells (PMID 33181113)
- [Betulinic Acid results in increased negative regulation of mitotic cell cycle] which results in increased mitotic G1 phase, in Lung, Cell Line, Tumor (PMID 33181113)
- [Betulinic Acid results in increased negative regulation of mitotic cell cycle] which results in decreased mitotic S phase, in Lung, Cell Line, Tumor (PMID 33181113)
- [Betulinic Acid analog binds to Cisplatin] which results in increased negative regulation of cell migration, in Neuroglia, Cell Line, Tumor (PMID 31586452)
- Betulinic Acid analog results in increased negative regulation of cell migration, in Neuroglia, Cell Line, Tumor (PMID 31586452)
- [Betulinic Acid analog binds to Cisplatin] which results in increased negative regulation of cell population proliferation, in Neuroglia, Cell Line, Tumor (PMID 31586452)
- [[Betulinic Acid analog binds to Cisplatin] which results in increased response to radiation] which results in increased negative regulation of cell population proliferation, in Neuroglia, Cell Line, Tumor (PMID 31586452)
- Betulinic Acid analog results in increased negative regulation of cell population proliferation, in Neuroglia, Cell Line, Tumor (PMID 31586452)
- [Betulinic Acid analog results in increased response to radiation] which results in increased negative regulation of cell population proliferation, in Neuroglia, Cell Line, Tumor (PMID 31586452)
- Betulinic Acid promotes the reaction [Erlotinib Hydrochloride results in increased negative regulation of cell population proliferation], in Lung, Cell Line, Tumor (PMID 30136359)
- Betulinic Acid promotes the reaction [Gefitinib results in increased negative regulation of cell population proliferation], in Lung, Cell Line, Tumor (PMID 30136359)
- Betulinic Acid results in increased negative regulation of cell population proliferation, in Lung, Cell Line, Tumor (PMID 30136359)
- Betulinic Acid results in increased negative regulation of cell population proliferation, in Neuroglia, Cell Line, Tumor (PMID 31586452)
- Betulinic Acid analog results in increased negative regulation of mitotic cell cycle, in HeLa Cells (PMID 28254521)
- Betulinic Acid analog results in increased negative regulation of mitotic cell cycle, in MCF-7 Cells (PMID 29454615)
- Betulinic Acid promotes the reaction [Erlotinib Hydrochloride results in increased negative regulation of mitotic cell cycle], in Lung, Cell Line, Tumor (PMID 30136359)
- Betulinic Acid promotes the reaction [Gefitinib results in increased negative regulation of mitotic cell cycle], in Lung, Cell Line, Tumor (PMID 30136359)
- Betulinic Acid results in increased negative regulation of mitotic cell cycle, in Lung, Cell Line, Tumor (PMID 28578903, 30136359, 33181113)
- Betulinic Acid results in increased negative regulation of mitotic cell cycle, in MCF-7 Cells (PMID 29454615)
- Betulinic Acid results in increased negative regulation of mitotic cell cycle, in A549 Cells (PMID 33181113)
- Erlotinib Hydrochloride promotes the reaction [Betulinic Acid results in increased negative regulation of mitotic cell cycle], in Lung, Cell Line, Tumor (PMID 30136359)
- Gefitinib promotes the reaction [Betulinic Acid results in increased negative regulation of mitotic cell cycle], in Lung, Cell Line, Tumor (PMID 30136359)
- [Betulinic Acid analog binds to Cisplatin] which results in increased peptidase activator activity involved in apoptotic process, in Neuroglia, Cell Line, Tumor (PMID 31586452)
- Betulinic Acid analog results in increased peptidase activator activity involved in apoptotic process, in Neuroglia, Cell Line, Tumor (PMID 31586452)
- Betulinic Acid results in increased peptidase activator activity involved in apoptotic process, in Neuroglia, Cell Line, Tumor (PMID 31586452)
- Betulinic Acid promotes the reaction [Erlotinib Hydrochloride results in increased positive regulation of apoptotic process], in Lung, Cell Line, Tumor (PMID 30136359)
- Betulinic Acid promotes the reaction [Gefitinib results in increased positive regulation of apoptotic process], in Lung, Cell Line, Tumor (PMID 30136359)
- Betulinic Acid results in increased positive regulation of apoptotic process, in Lung, Cell Line, Tumor (PMID 30136359)
- Erlotinib Hydrochloride promotes the reaction [Betulinic Acid results in increased positive regulation of apoptotic process], in Lung, Cell Line, Tumor (PMID 30136359)
- Gefitinib promotes the reaction [Betulinic Acid results in increased positive regulation of apoptotic process], in Lung, Cell Line, Tumor (PMID 30136359)
- Betulinic Acid affects positive regulation of cell death, in Breast, Cell Line, Tumor (PMID 24463094)
- Betulinic Acid affects positive regulation of cell death, in Osteoblasts, Cell Line (PMID 24463094)
- [Betulinic Acid analog binds to Cisplatin] which results in increased positive regulation of cell death, in Neuroglia, Cell Line, Tumor (PMID 31586452)
- Betulinic Acid analog results in increased positive regulation of cell death, in Neuroglia, Cell Line, Tumor (PMID 31586452)
- Betulinic Acid results in increased positive regulation of cell death, in MCF-7 Cells (PMID 26540049)
- Betulinic Acid results in increased positive regulation of cell death, in Neuroglia, Cell Line, Tumor (PMID 31586452)
- Oxygen deficiency promotes the reaction [Betulinic Acid results in increased positive regulation of cell death], in Neuroglia, Cell Line, Tumor (PMID 31586452)
- Betulinic Acid results in decreased positive regulation of cell migration, in Mammary Glands, Human, Cell Line, Tumor (PMID 26540049)
- Betulinic Acid results in decreased positive regulation of cell population proliferation, in Mammary Glands, Human, Cell Line, Tumor (PMID 26540049)
- Betulinic Acid results in increased positive regulation of cysteine-type endopeptidase activity involved in execution phase of apoptosis, in Mammary Glands, Human, Cell Line, Tumor (PMID 26540049)
- Betulinic Acid promotes the reaction [Gefitinib results in decreased positive regulation of mitochondrial membrane potential], in Lung, Cell Line, Tumor (PMID 30136359)
- Betulinic Acid results in decreased positive regulation of mitochondrial membrane potential, in Lung, Cell Line, Tumor (PMID 30136359)
- Erlotinib Hydrochloride promotes the reaction [Betulinic Acid results in decreased positive regulation of mitochondrial membrane potential], in Lung, Cell Line, Tumor (PMID 30136359)
- VDAC1 protein promotes the reaction [Betulinic Acid results in decreased positive regulation of mitochondrial membrane potential], in Lung, Cell Line, Tumor (PMID 30136359)
- [Betulinic Acid results in increased response to antineoplastic agent] which results in increased susceptibility to Erlotinib Hydrochloride, in Lung, Cell Line, Tumor (PMID 30136359)
- [Betulinic Acid results in increased response to antineoplastic agent] which results in increased susceptibility to Gefitinib, in Lung, Cell Line, Tumor (PMID 30136359)
- [Betulinic Acid analog binds to Cisplatin] which results in increased response to radiation, in Neuroglia, Cell Line, Tumor (PMID 31586452)
- Betulinic Acid analog results in increased response to radiation, in Neuroglia, Cell Line, Tumor (PMID 31586452)
